EC 2.1.1.133: precorrin-4 C(11)-methyltransferase

Other names: precorrin-3 methylase; precorrin-4 C11-methyltransferase
Class: Transferases (EC 2.-.-.-) > Transferring one-carbon groups (EC 2.1.-.-) > Methyltransferases (EC 2.1.1.-)
Reaction catalysed:
- precorrin-4 + S-adenosyl-L-methionine = precorrin-5 + S-adenosyl-L-homocysteine
Rhea reactions: precorrin-4 + S-adenosyl-L-methionine = precorrin-5 + S-adenosyl-L-homocysteine (RHEA:22012)
Comments:
- In the aerobic (late cobalt insertion) cobalamin biosythesis pathway, four enzymes are involved in the conversion of precorrin-3A to precorrin-6A.
- The first of the four steps is carried out by EC 1.14.13.83 (CobG), yielding precorrin-3B as the product.
- This is followed by three methylation reactions, which introduce a methyl group at C-17 (CobJ; EC 2.1.1.131), C-11 (CobM; EC 2.1.1.133) and C-1 (CobF; EC 2.1.1.152) of the macrocycle, giving rise to precorrin-4, precorrin-5, and precorrin-6A, respectively.
- See EC 2.1.1.271 for the C(11)-methyltransferase enzyme that participates in the anaerobic cobalamin biosynthesis pathway.
Pathways recorded on its proteins:
- Cofactor biosynthesis; adenosylcobalamin biosynthesis; cob(II)yrinate a,c-diamide from precorrin-2 (aerobic route) (6)

Swiss-Prot proteins (6 in 6 organisms):
- Mycobacterium tuberculosis (strain ATCC 25618 / H37Rv): cobM (P9WGB1)
- Mycobacterium tuberculosis (strain CDC 1551 / Oshkosh): cobM (P9WGB0)
- Pseudomonas aeruginosa (strain ATCC 15692 / DSM 22644 / CIP 104116 / JCM 14847 / LMG 12228 / 1C / PRS 101 / PAO1): cobM (Q9HZP9)
- Rhodobacter capsulatus (strain ATCC BAA-309 / NBRC 16581 / SB1003): cobM (O68100)
- Rhodococcus erythropolis (Arthrobacter picolinophilus): cobM (Q53138)
- Sinorhizobium sp: cobM (P21922)
